EC 1.8.5.1, glutathione dehydrogenase (ascorbate) (SABIO-RK enzyme)
Other names: glutathione:dehydroascorbate oxidoreductase; dehydroascorbic reductase; dehydroascorbic acid reductase; glutathione dehydroascorbate reductase; DHA reductase; dehydroascorbate reductase; GDOR; glutathione:dehydroascorbic acid oxidoreductase
Class: Oxidoreductases > Acting on a sulfur group of donors > With a quinone or similar compound as acceptor

Reactions measured:
- 2 Reduced glutathione + L-Dehydroascorbate <-> L-Ascorbate + Oxidized glutathione
- 2 Reduced glutathione + Dehydroascorbate <-> L-Ascorbate + Oxidized glutathione